Organism: Shewanella pealeana (strain ATCC 700345 / ANG-SQ1)

Sub-pathway: 5-aminolevulinate from L-glutamyl-tRNA(Glu)
Step 1 of 2: Glutamyl-tRNA reductase, gene hemA (Spea_3127), UniProt A8H7A6, EC 1.2.1.70
  (S)-4-amino-5-oxopentanoate + tRNA(Glu) + NADP(+) = L-glutamyl-tRNA(Glu) + NADPH + H(+) [RHEA:12344]
  Evidence for the pathway: by sequence model
Step 2 of 2: Glutamate-1-semialdehyde 2,1-aminomutase, gene hemL (Spea_0974), UniProt A8H164, EC 5.4.3.8
  (S)-4-amino-5-oxopentanoate = 5-aminolevulinate [RHEA:14265]
  Cofactors: pyridoxal 5'-phosphate
  Location: Cytoplasm
  Evidence for the pathway: by sequence model

Sub-pathway: coproporphyrinogen-III from 5-aminolevulinate
Step 2 of 4: Porphobilinogen deaminase, gene hemC (Spea_0373), UniProt A8GZG4, EC 2.5.1.61
  4 porphobilinogen + H2O = hydroxymethylbilane + 4 NH4(+) [RHEA:13185]
  Cofactors: dipyrromethane
  Evidence for the pathway: by sequence model
Step 4 of 4: Uroporphyrinogen decarboxylase, gene hemE (Spea_0427), UniProt A8GZL8, EC 4.1.1.37
  uroporphyrinogen III + 4 H(+) = coproporphyrinogen III + 4 CO2 [RHEA:19865]
  Location: Cytoplasm
  Evidence for the pathway: by sequence model

Sub-pathway: protoporphyrinogen-IX from coproporphyrinogen-III (O2 route)
Step 1 of 1: Oxygen-dependent coproporphyrinogen-III oxidase, gene hemF (Spea_0038), UniProt A8GYI0, EC 1.3.3.3
  coproporphyrinogen III + O2 + 2 H(+) = protoporphyrinogen IX + 2 CO2 + 2 H2O [RHEA:18257]
  Cofactors: a divalent metal cation
  Location: Cytoplasm
  Function: Involved in the heme biosynthesis. Catalyzes the aerobic oxidative decarboxylation of propionate groups of rings A and B of coproporphyrinogen-III to yield the vinyl groups in protoporphyrinogen-IX.
  Evidence for the pathway: by sequence model

Pathway: protoporphyrin-IX biosynthesis (porphyrin-containing compound metabolism) in Shewanella pealeana (strain ATCC 700345 / ANG-SQ1).
